# (S)-canadine synthase
EC 1.14.19.68
Class: Oxidoreductases > Acting on paired donors, with incorporation or reduction of molecular oxygen > With oxidation of a pair of donors resulting in the reduction of O2 to two molecules of water
Systematic name: (S)-tetrahydrocolumbamine,[reduced NADPH---hemoprotein reductase]:oxygen oxidoreductase (methylenedioxy-bridge-forming)
Also called: (S)-tetrahydroberberine synthase; (S)-tetrahydrocolumbamine oxidase (methylenedioxy-bridge-forming); CYP719A (gene name)

Reaction:
- (S)-tetrahydrocolumbamine + [reduced NADPH---hemoprotein reductase] + O2 = (S)-canadine + [oxidized NADPH---hemoprotein reductase] + 2 H2O

Reactions in KEGG:
- Isocorypalmine + [Reduced NADPH---hemoprotein reductase] + Oxygen <=> (S)-Canadine + [Oxidized NADPH---hemoprotein reductase] + 2 H2O (R04400)

Substrates:
- (S)-tetrahydrocolumbamine; [reduced NADPH---hemoprotein reductase]; O2

Products:
- (S)-canadine; [oxidized NADPH---hemoprotein reductase]; H2O

Pathways:
- Isoquinoline alkaloid biosynthesis (map00950)
- Metabolic pathways (map01100)
- Biosynthesis of secondary metabolites (map01110)

Comment:
- A cytochrome P-450 (heme-thiolate) protein found in plants. The enzyme catalyses an oxidative reaction that does not incorporate oxygen into the product. Oxidation of the methoxyphenol group of the alkaloid tetrahydrocolumbamine results in the formation of the methylenedioxy bridge of canadine.

Orthologs:
- (S)-stylopine/(S)-canadine/(S)-nandinine synthase (CYP719A1_2_3_13, K13395)

History:
- EC 1.14.19.68 created 1999 as EC 1.1.3.36, transferred 2002 to EC 1.14.21.5, transferred 2018 to EC 1.14.19.68

References:
- Rueffer et al. Canadine synthase from Thalictrum tuberosum cell cultures catalyses the formation of the methylenedioxy bridge in berberine synthesis. Phytochemistry 36:1219-1223 (1994)
- Ikezawa N et al. Molecular cloning and characterization of CYP719, a methylenedioxy bridge-forming enzyme that belongs to a novel P450 family, from cultured Coptis japonica cells. J Biol Chem 278:38557-65 (2003) PMID:12732624
- Dang TT and Facchini PJ. Cloning and characterization of canadine synthase involved in noscapine biosynthesis in opium poppy. FEBS Lett 588:198-204 (2014) PMID:24316226
